MNXR145308: reaction in the MetaNetX namespace

Reaction: NADH + Coenzyme ferredoxin 420-2 (oxidized) + isopentenyl diphosphate = dimethylallyl diphosphate + Coenzyme ferredoxin 420-2 (reduced) + NAD(+)
Not balanced or not checked.
Compounds:
- NADH (MNXM10; chebi:57945), C21H27N7O14P2, charge -2, SMILES NC(=O)C1=CN([C@@H]2O[C@H](COP(=O)([O-])OP(=O)([O-])OC[C@H]3O[C@@H](N4C=NC5=C4N=CN=C5N)[C@H](O)[C@@H]3O)[C@@H](O)[C@H]2O)C=CC1
- Coenzyme ferredoxin 420-2 (oxidized) (MNXM735034; biggM:f420_2)
- isopentenyl diphosphate (MNXM83; chebi:128769), C5H9O7P2, charge -3, SMILES C=C(C)CCOP(=O)([O-])OP(=O)([O-])[O-]
- dimethylallyl diphosphate (MNXM132; chebi:57623), C5H9O7P2, charge -3, SMILES CC(C)=CCOP(=O)([O-])OP(=O)([O-])[O-]
- Coenzyme ferredoxin 420-2 (reduced) (MNXM89983; biggM:f420_2h2)
- NAD(+) (MNXM8; chebi:57540), C21H26N7O14P2, charge -1, SMILES NC(=O)C1=CC=C[N+]([C@@H]2O[C@H](COP(=O)([O-])OP(=O)([O-])OC[C@H]3O[C@@H](N4C=NC5=C4N=CN=C5N)[C@H](O)[C@@H]3O)[C@@H](O)[C@H]2O)=C1

The same reaction in each source database:
- BiGG IPDDI3x: Dimethylallyl diphosphate + Nicotinamide adenine dinucleotide + Coenzyme ferredoxin 420-2 (reduced) = H+ + Isopentenyl diphosphate + Nicotinamide adenine dinucleotide - reduced + Coenzyme ferredoxin 420-2 (oxidized)
